Curated chemical-gene interactions, Comparative Toxicogenomics Database
Organism: Sus scrofa

The compound results in decreased expression of mRNA:
- DAAM1, FSCN1, MYO10, PTGS2, SHAS2, TNFAIP6 (PMID 38565334)
- BCL2, CAT, GPX2, SOD1, SOD2 (PMID 34399389)

The compound results in increased expression of mRNA:
- BAX, CASP3 (PMID 34399389)
- GJA1 (PMID 38565334)

The compound results in decreased expression of protein:
- DAAM1, FSCN1, MYO10 (PMID 38565334)

The compound results in increased cleavage of mRNA:
- CASP3 (PMID 38565334)

The compound results in increased expression of protein:
- GJA1 (PMID 38565334)

Effects on cell and tissue processes:
- the compound results in increased apoptotic process, in Oocytes (PMID 34399389)
- [the compound results in decreased embryo development] which results in decreased blastocyst formation, in Embryo, Mammalian (PMID 34399389)
- [the compound affects meiotic metaphase II] which affects embryo development, in Oocytes (PMID 34399389)
- the compound results in decreased embryo development, in Embryo, Mammalian (PMID 34399389)
- the compound affects female meiotic chromosome movement towards spindle pole, in Oocytes (PMID 34399389)
- [the compound affects meiotic cell cycle process] which results in increased meiotic anaphase I, in Oocytes (PMID 34399389)
- the compound affects meiotic cell cycle process, in Oocytes (PMID 34399389)
- [the compound affects meiotic cell cycle process] which results in increased meiotic telophase I, in Oocytes (PMID 34399389)
- the compound results in decreased meiotic cell cycle process involved in oocyte maturation, in Oocytes (PMID 34399389)
- the compound affects meiotic metaphase II, in Oocytes (PMID 34399389)
- the compound affects meiotic spindle assembly, in Oocytes (PMID 34399389)
- the compound results in decreased meiotic spindle organization, in Ovary, Oocytes (PMID 38565334)
- [the compound affects regulation of mitochondrial membrane potential] which results in increased membrane depolarization, in Embryo, Mammalian, Mitochondria (PMID 34399389)
- the compound results in increased membrane depolarization, in Embryo, Mammalian, Mitochondria (PMID 34399389)
- the compound results in increased negative regulation of gap junction assembly, in Ovary, Oocytes, Cumulus Cells (PMID 38565334)
- the compound results in increased negative regulation of meiotic cell cycle, in Ovary, Oocytes (PMID 38565334)
- the compound results in increased negative regulation of mitochondrial membrane potential, in Ovary, Oocytes, Cumulus Cells (PMID 38565334)
- the compound results in increased negative regulation of oocyte maturation, in Ovary, Oocytes (PMID 38565334)
- the compound results in decreased ovarian cumulus expansion, in Oocytes (PMID 34399389)
- the compound results in decreased ovarian cumulus expansion, in Ovary, Oocytes (PMID 38565334)
- the compound results in decreased polar body extrusion after meiotic divisions, in Ovary, Oocytes (PMID 38565334)
- the compound results in increased positive regulation of apoptotic process, in Ovary, Oocytes, Cumulus Cells (PMID 38565334)
- the compound results in increased positive regulation of reactive oxygen species biosynthetic process, in Ovary, Oocytes, Cumulus Cells (PMID 38565334)
- the compound affects reactive oxygen species metabolic process, in Oocytes (PMID 34399389)
- [the compound affects reactive oxygen species metabolic process] which results in increased abundance of Reactive Oxygen Species, in Oocytes (PMID 34399389)
- the compound affects regulation of mitochondrial membrane potential, in Embryo, Mammalian, Mitochondria (PMID 34399389)

Compound: Chlorpyrifos (MeSH D004390)
